Curated chemical-gene interactions, Comparative Toxicogenomics Database (part 3 of 22)
Organism: Rattus norvegicus

- Capsaicin inhibits the reaction [[the compound deficiency co-treated with the compound] results in increased activity of CASP3 protein] (PMID 19011674)
- diallyl trisulfide inhibits the reaction [[the compound deficiency co-treated with Glucose deficiency] results in increased expression of CASP3 protein modified form] (PMID 25896937)
- diosmetin inhibits the reaction [[the compound deficiency co-treated with Glucose deficiency] results in increased expression of CASP3 protein modified form] (PMID 35191607)
- Ethanol promotes the reaction [[[the compound deficiency co-treated with Blood Glucose deficiency] co-treated with [the compound co-treated with Blood Glucose]] results in increased cleavage of CASP3 protein] (PMID 26747958)
- GSK3B protein inhibits the reaction [MIR135A2 mRNA inhibits the reaction [[the compound deficiency co-treated with Glucose deficiency] results in increased activity of CASP3 protein]] (PMID 29719095)
- Hemin inhibits the reaction [[[[the compound deficiency co-treated with Blood Glucose deficiency] co-treated with [the compound co-treated with Blood Glucose]] co-treated with Ethanol] results in increased cleavage of CASP3 protein] (PMID 26747958)
- Hemin inhibits the reaction [[[the compound deficiency co-treated with Blood Glucose deficiency] co-treated with [the compound co-treated with Blood Glucose]] results in increased cleavage of CASP3 protein] (PMID 26747958)
- HIF1A protein inhibits the reaction [[Apigenin co-treated with the compound deficiency] results in increased expression of CASP3 protein modified form] (PMID 31930969)
- HMOX1 protein promotes the reaction [diallyl trisulfide inhibits the reaction [[the compound deficiency co-treated with Glucose deficiency] results in increased expression of CASP3 protein modified form]] (PMID 25896937)
- kaempferol inhibits the reaction [the compound deficiency results in increased cleavage of CASP3 protein] (PMID 36940862)
- KEAP1 protein inhibits the reaction [diosmetin inhibits the reaction [[the compound deficiency co-treated with Glucose deficiency] results in increased expression of CASP3 protein modified form]] (PMID 35191607)
- LY 379268 inhibits the reaction [[the compound deficiency co-treated with Glucose deficiency] results in increased activity of CASP3 protein] (PMID 17293559)
- MIR135A2 mRNA inhibits the reaction [[the compound deficiency co-treated with Glucose deficiency] results in increased activity of CASP3 protein] (PMID 29719095)
- MIR205 mRNA inhibits the reaction [Remifentanil inhibits the reaction [[the compound co-treated with Dithionite] results in increased expression of CASP3 protein modified form]] (PMID 34078833)
- MIR30C1 mRNA inhibits the reaction [[the compound deficiency co-treated with the compound] results in increased activity of CASP3 protein] (PMID 34217758)
- naringin inhibits the reaction [[the compound deficiency co-treated with the compound] results in increased cleavage of and results in increased activity of CASP3 protein] (PMID 25773745)
- NFE2L2 mutant form promotes the reaction [[the compound deficiency co-treated with the compound] results in increased cleavage of and results in increased activity of CASP3 protein] (PMID 25773745)
- NFE2L2 protein mutant form affects the reaction [plumbagin inhibits the reaction [[the compound deficiency co-treated with Glucose deficiency] results in increased activity of CASP3 protein]] (PMID 20028456)
- NFE2L2 protein promotes the reaction [diallyl trisulfide inhibits the reaction [[the compound deficiency co-treated with Glucose deficiency] results in increased expression of CASP3 protein modified form]] (PMID 25896937)
- NFE2L2 protein promotes the reaction [diosmetin inhibits the reaction [[the compound deficiency co-treated with Glucose deficiency] results in increased expression of CASP3 protein modified form]] (PMID 35191607)
- norwogonin inhibits the reaction [the compound deficiency results in increased cleavage of CASP3 protein] (PMID 33413359)
- norwogonin inhibits the reaction [the compound deficiency results in increased expression of CASP3 mRNA] (PMID 33413359)
- notoginsenoside R1 inhibits the reaction [[the compound co-treated with [the compound deficiency co-treated with Glucose deficiency]] results in increased activity of CASP3 protein] (PMID 24720662)
- notoginsenoside R1 inhibits the reaction [[the compound co-treated with [the compound deficiency co-treated with Glucose deficiency]] results in increased cleavage of CASP3 protein] (PMID 25305180)
- [N-(oxo-5,6-dihydrophenanthridin-2-yl)-N,N-dimethylacetamide hydrochloride affects the susceptibility to the compound deficiency] which results in increased expression of CASP3 protein (PMID 17131054)
- [the compound co-treated with Dithionite] results in increased expression of CASP3 protein modified form (PMID 34078833)
- [the compound co-treated with [the compound deficiency co-treated with Glucose deficiency]] results in increased activity of CASP3 protein (PMID 24720662)
- [the compound co-treated with [the compound deficiency co-treated with Glucose deficiency]] results in increased cleavage of CASP3 protein (PMID 25305180)
- [[[[the compound deficiency co-treated with Blood Glucose deficiency] co-treated with [the compound co-treated with Blood Glucose]] co-treated with Ethanol] co-treated with Hemin] results in increased cleavage of CASP3 protein (PMID 26747958)
- [[[the compound deficiency co-treated with Blood Glucose deficiency] co-treated with [the compound co-treated with Blood Glucose]] co-treated with Ethanol] results in increased cleavage of CASP3 protein (PMID 26747958)
- [[the compound deficiency co-treated with Blood Glucose deficiency] co-treated with [the compound co-treated with Blood Glucose]] results in increased cleavage of CASP3 protein (PMID 26747958)
- [the compound deficiency co-treated with Blood Glucose deficiency] results in increased expression of CASP3 protein modified form (PMID 24058562, 29605020, 34078833)
- [the compound deficiency co-treated with Glucose deficiency] affects the expression of and affects the activity of CASP3 protein (PMID 23637816)
- [the compound deficiency co-treated with Glucose deficiency] results in decreased expression of and results in increased cleavage of CASP3 protein (PMID 33225685)
- [the compound deficiency co-treated with Glucose deficiency] results in increased activity of CASP3 protein (PMID 15322300, 17293559, 20028456)
- [the compound deficiency co-treated with Glucose deficiency] results in increased cleavage of CASP3 protein (PMID 16135072)
- [the compound deficiency co-treated with Glucose deficiency] results in increased expression of CASP3 protein (PMID 23758074)
- [the compound deficiency co-treated with Glucose deficiency] results in increased expression of CASP3 protein modified form (PMID 25896937, 35191607)
- [the compound deficiency co-treated with the compound] results in increased activity of CASP3 protein (PMID 19011674, 34217758)
- [the compound deficiency co-treated with the compound] results in increased cleavage of and results in increased activity of CASP3 protein (PMID 25773745)
- the compound deficiency results in increased expression of and results in increased cleavage of CASP3 protein (PMID 29139225)
- panaxydol inhibits the reaction [the compound deficiency results in increased activity of CASP3 protein] (PMID 18541227)
- Phenylephrine inhibits the reaction [the compound deficiency results in increased activity of CASP3 protein] (PMID 11042672)
- plumbagin inhibits the reaction [[the compound deficiency co-treated with Glucose deficiency] results in increased activity of CASP3 protein] (PMID 20028456)
- protosappanin A inhibits the reaction [[the compound deficiency co-treated with Glucose deficiency] results in decreased expression of and results in increased cleavage of CASP3 protein] (PMID 33225685)
- Quercetin inhibits the reaction [[the compound deficiency co-treated with Glucose deficiency] results in increased expression of CASP3 protein] (PMID 23758074)
- Remifentanil inhibits the reaction [[the compound co-treated with Dithionite] results in increased expression of CASP3 protein modified form] (PMID 34078833)
- Remifentanil inhibits the reaction [[the compound deficiency co-treated with Blood Glucose deficiency] results in increased expression of CASP3 protein modified form] (PMID 34078833)
- rottlerin inhibits the reaction [naringin inhibits the reaction [[the compound deficiency co-treated with the compound] results in increased cleavage of and results in increased activity of CASP3 protein]] (PMID 25773745)
- Rutin inhibits the reaction [the compound deficiency results in increased cleavage of CASP3 protein] (PMID 33413359)
- Rutin inhibits the reaction [the compound deficiency results in increased expression of CASP3 mRNA] (PMID 33413359)
- sanggenone C inhibits the reaction [the compound deficiency results in increased cleavage of CASP3 protein] (PMID 28983604)
- sodium bisulfide inhibits the reaction [[the compound deficiency co-treated with Blood Glucose deficiency] results in increased expression of CASP3 protein modified form] (PMID 24058562)
- Tacrolimus inhibits the reaction [the compound deficiency results in increased activity of CASP3 protein] (PMID 12892836)
- Tea inhibits the reaction [the compound deficiency results in increased expression of and results in increased cleavage of CASP3 protein] (PMID 29139225)
- trigonelline inhibits the reaction [[the compound deficiency co-treated with Glucose deficiency] results in increased activity of CASP3 protein] (PMID 31935362)
- Trimetazidine inhibits the reaction [the compound deficiency results in increased expression of CASP3 mRNA] (PMID 25937560)
- U 0126 inhibits the reaction [2-chloro-N(6)cyclopentyladenosine inhibits the reaction [[the compound deficiency co-treated with Glucose deficiency] results in increased activity of CASP3 protein]] (PMID 17293559)
- U 0126 inhibits the reaction [LY 379268 inhibits the reaction [[the compound deficiency co-treated with Glucose deficiency] results in increased activity of CASP3 protein]] (PMID 17293559)
- Y 27632 inhibits the reaction [[the compound co-treated with [the compound deficiency co-treated with Glucose deficiency]] results in increased cleavage of CASP3 protein] (PMID 25305180)
- zinc protoporphyrin promotes the reaction [[[[the compound deficiency co-treated with Blood Glucose deficiency] co-treated with [the compound co-treated with Blood Glucose]] co-treated with Ethanol] results in increased cleavage of CASP3 protein] (PMID 26747958)
- zinc protoporphyrin promotes the reaction [[[the compound deficiency co-treated with Blood Glucose deficiency] co-treated with [the compound co-treated with Blood Glucose]] results in increased cleavage of CASP3 protein] (PMID 26747958)
- Quercetin inhibits the reaction [the compound deficiency results in increased expression of CASP8AP2 mRNA] (PMID 26476374)
- (2-isopropyl-5-methylcyclohexyl) diphenylphosphine oxide inhibits the reaction [[Apigenin co-treated with the compound deficiency] results in increased expression of CASP9 protein modified form] (PMID 31930969)
- [Apigenin co-treated with the compound deficiency] results in increased expression of CASP9 protein modified form (PMID 31930969)
- CASP9 protein affects the susceptibility to the compound deficiency (PMID 11042672)
- HIF1A protein inhibits the reaction [[Apigenin co-treated with the compound deficiency] results in increased expression of CASP9 protein modified form] (PMID 31930969)
- naringin inhibits the reaction [[the compound deficiency co-treated with the compound] results in increased cleavage of and results in increased activity of CASP9 protein] (PMID 25773745)
- [the compound deficiency co-treated with Blood Glucose deficiency] results in increased expression of CASP9 protein modified form (PMID 24058562)
- [the compound deficiency co-treated with Glucose deficiency] results in decreased expression of and results in increased cleavage of CASP9 protein (PMID 33225685)
- [the compound deficiency co-treated with the compound] results in increased cleavage of and results in increased activity of CASP9 protein (PMID 25773745)
- protosappanin A inhibits the reaction [[the compound deficiency co-treated with Glucose deficiency] results in decreased expression of and results in increased cleavage of CASP9 protein] (PMID 33225685)
- sodium bisulfide inhibits the reaction [[the compound deficiency co-treated with Blood Glucose deficiency] results in increased expression of CASP9 protein modified form] (PMID 24058562)
- Tea inhibits the reaction [the compound deficiency results in increased cleavage of CASP9 protein] (PMID 29139225)
- Chloroquine inhibits the reaction [the compound deficiency results in increased expression of CASR mRNA] (PMID 32956540)
- Chloroquine inhibits the reaction [the compound deficiency results in increased expression of CASR protein] (PMID 32956540)
- cardamonin inhibits the reaction [[the compound deficiency co-treated with Blood Glucose deficiency] results in decreased activity of CAT protein] (PMID 28966130)
- Curcumin inhibits the reaction [the compound deficiency results in decreased activity of CAT protein] (PMID 16770732)
- ginsenoside Rg1 inhibits the reaction [the compound deficiency results in decreased expression of CAT protein] (PMID 37923178)
- kaempferol inhibits the reaction [the compound deficiency results in decreased expression of CAT protein] (PMID 37923178)
- naringin inhibits the reaction [[the compound deficiency co-treated with the compound] results in decreased activity of CAT protein] (PMID 25773745)
- norwogonin inhibits the reaction [the compound deficiency results in decreased activity of CAT protein] (PMID 33413359)
- the compound deficiency affects the reaction [CAT protein affects the abundance of Reactive the compound Species] (PMID 19031291)
- [the compound deficiency co-treated with Blood Glucose deficiency] results in decreased activity of CAT protein (PMID 28966130)
- [the compound deficiency co-treated with Glucose deficiency co-treated with the compound] results in decreased activity of CAT protein (PMID 23421680)
- [the compound deficiency co-treated with the compound] results in decreased activity of CAT protein (PMID 25773745)
- [the compound deficiency co-treated with the compound] results in increased expression of CAT protein (PMID 21159781)
- Resveratrol inhibits the reaction [[the compound deficiency co-treated with Glucose deficiency co-treated with the compound] results in decreased activity of CAT protein] (PMID 23421680)
- Rutin inhibits the reaction [the compound deficiency results in decreased activity of CAT protein] (PMID 33413359)
- [Semaxinib co-treated with the compound deficiency] results in decreased expression of CAV1 mRNA (PMID 24835767)
- [Semaxinib co-treated with the compound deficiency] results in decreased expression of CAV1 protein (PMID 16698853, 24835767)
- Simvastatin inhibits the reaction [[Semaxinib co-treated with the compound deficiency] results in decreased expression of CAV1 protein] (PMID 16698853)
- [Semaxinib co-treated with the compound deficiency] results in decreased expression of CAV2 protein (PMID 16698853)
- Simvastatin inhibits the reaction [[Semaxinib co-treated with the compound deficiency] results in decreased expression of CAV2 protein] (PMID 16698853)
- [the compound deficiency co-treated with Blood Glucose deficiency co-treated with Particulate Matter] results in increased expression of CBARP mRNA (PMID 33729688)
- [the compound deficiency co-treated with Blood Glucose deficiency co-treated with Particulate Matter] results in increased expression of CCDC180 mRNA (PMID 33729688)
- [the compound deficiency co-treated with Blood Glucose deficiency co-treated with Particulate Matter] results in decreased expression of CCDC68 mRNA (PMID 33729688)
- cobaltous chloride inhibits the reaction [the compound deficiency results in increased expression of CCL2 protein] (PMID 18635243, 19278353, 21296072)
- [dan-shen root extract co-treated with Andrographis paniculata extract] inhibits the reaction [[the compound deficiency co-treated with Blood Glucose deficiency co-treated with Particulate Matter] results in increased expression of and results in increased secretion of CCL2 protein] (PMID 33729688)
- deguelin promotes the reaction [the compound deficiency results in increased expression of CCL2 mRNA] (PMID 22745725)
- Edaravone inhibits the reaction [the compound deficiency results in increased expression of and results in increased secretion of CCL2 protein] (PMID 18803305)
- [the compound deficiency co-treated with Blood Glucose deficiency co-treated with Particulate Matter] results in increased expression of and results in increased secretion of CCL2 protein (PMID 33729688)
- [the compound deficiency co-treated with Blood Glucose deficiency co-treated with Particulate Matter] results in increased expression of CCL2 mRNA (PMID 33729688)
- the compound deficiency results in increased expression of and results in increased secretion of CCL2 protein (PMID 18803305)
- Rolipram inhibits the reaction [the compound results in increased expression of CCL2 protein] (PMID 18941502)
- SDC2 protein promotes the reaction [the compound deficiency results in increased expression of and results in increased secretion of CCL2 protein] (PMID 18803305)
- [the compound deficiency co-treated with Blood Glucose deficiency co-treated with Particulate Matter] results in increased expression of CCL20 mRNA (PMID 33729688)
- [the compound deficiency co-treated with Blood Glucose deficiency co-treated with Particulate Matter] results in decreased expression of CCL21 mRNA (PMID 33729688)
- [the compound deficiency co-treated with Blood Glucose deficiency co-treated with Particulate Matter] results in increased expression of CCL24 mRNA (PMID 33729688)
- [the compound deficiency co-treated with Blood Glucose deficiency co-treated with Particulate Matter] results in increased expression of CCL3 mRNA (PMID 33729688)
- [the compound deficiency co-treated with Blood Glucose deficiency co-treated with Particulate Matter] results in increased expression of CCL6 mRNA (PMID 33729688)
- [the compound deficiency co-treated with Blood Glucose deficiency co-treated with Particulate Matter] results in increased expression of CCN1 mRNA (PMID 33729688)
- CCN2 protein results in decreased susceptibility to [the compound deficiency co-treated with Glucose deficiency] (PMID 21124846)
- [the compound deficiency co-treated with Blood Glucose deficiency co-treated with Particulate Matter] results in increased expression of CCN2 mRNA (PMID 33729688)
- [dan-shen root extract co-treated with Andrographis paniculata extract] inhibits the reaction [[the compound deficiency co-treated with Blood Glucose deficiency co-treated with Particulate Matter] results in decreased expression of CCNA2 mRNA] (PMID 33729688)
- kaempferol inhibits the reaction [the compound deficiency results in increased expression of CCNA2 protein] (PMID 36940862)
- [the compound deficiency co-treated with 2-(4-morpholinyl)-8-phenyl-4H-1-benzopyran-4-one] results in decreased expression of CCNA2 protein (PMID 36940862)
- [the compound deficiency co-treated with Blood Glucose deficiency co-treated with Particulate Matter] results in decreased expression of CCNA2 mRNA (PMID 33729688)
- [the compound deficiency co-treated with kaempferol co-treated with 2-(4-morpholinyl)-8-phenyl-4H-1-benzopyran-4-one] results in increased expression of CCNA2 protein (PMID 36940862)
- [the compound deficiency co-treated with kaempferol] results in increased expression of CCNA2 protein (PMID 36940862)
- Quercetin inhibits the reaction [the compound deficiency results in increased expression of CCNA2 mRNA] (PMID 26476374)
- Sildenafil Citrate inhibits the reaction [the compound deficiency results in increased expression of CCNA2 protein] (PMID 36940862)
- [dan-shen root extract co-treated with Andrographis paniculata extract] inhibits the reaction [[the compound deficiency co-treated with Blood Glucose deficiency co-treated with Particulate Matter] results in decreased expression of CCNB1 mRNA] (PMID 33729688)
- [the compound deficiency co-treated with Blood Glucose deficiency co-treated with Particulate Matter] results in decreased expression of CCNB1 mRNA (PMID 33729688)
- Quercetin inhibits the reaction [the compound deficiency results in increased expression of CCNB1 protein] (PMID 26476374)
- 2-(4-morpholinyl)-8-phenyl-4H-1-benzopyran-4-one inhibits the reaction [the compound deficiency results in increased expression of CCND1 protein] (PMID 36940862)
- [kaempferol co-treated with 2-(4-morpholinyl)-8-phenyl-4H-1-benzopyran-4-one] inhibits the reaction [the compound deficiency results in increased expression of CCND1 protein] (PMID 36940862)
- kaempferol inhibits the reaction [the compound deficiency results in increased expression of CCND1 mRNA] (PMID 36940862)
- kaempferol inhibits the reaction [the compound deficiency results in increased expression of CCND1 protein] (PMID 36940862)
- Quercetin inhibits the reaction [the compound deficiency results in decreased expression of CCND1 protein] (PMID 26476374)
- Sildenafil Citrate inhibits the reaction [the compound deficiency results in increased expression of CCND1 protein] (PMID 36940862)
- [the compound deficiency co-treated with Blood Glucose deficiency co-treated with Particulate Matter] results in increased expression of CCNJL mRNA (PMID 33729688)
- [the compound deficiency co-treated with Blood Glucose deficiency co-treated with Particulate Matter] results in increased expression of CCR1 mRNA (PMID 33729688)
- [the compound deficiency co-treated with Blood Glucose deficiency co-treated with Particulate Matter] results in increased expression of CD101 mRNA (PMID 33729688)
- [the compound deficiency co-treated with Blood Glucose deficiency co-treated with Particulate Matter] results in increased expression of CD14 mRNA (PMID 33729688)
- CD151 protein results in decreased susceptibility to [the compound deficiency co-treated with Glucose deficiency] (PMID 21124846)
- [deguelin co-treated with the compound deficiency] results in increased expression of CD163 mRNA (PMID 22745725)
- [the compound deficiency co-treated with Blood Glucose deficiency co-treated with Particulate Matter] results in increased expression of CD200R1 mRNA (PMID 33729688)
- [the compound deficiency co-treated with Blood Glucose deficiency co-treated with Particulate Matter] results in increased expression of CD300LB mRNA (PMID 33729688)
- [the compound deficiency co-treated with Blood Glucose deficiency co-treated with Particulate Matter] results in increased expression of CD44 mRNA (PMID 33729688)
- [the compound deficiency co-treated with Blood Glucose deficiency co-treated with Particulate Matter] results in increased expression of CD5 mRNA (PMID 33729688)
- [the compound deficiency co-treated with Blood Glucose deficiency co-treated with Particulate Matter] results in increased expression of CD53 mRNA (PMID 33729688)
- HU 308 inhibits the reaction [[Blood Glucose deficiency co-treated with the compound deficiency] results in increased expression of CD68 protein] (PMID 29560022)
- iodopravadoline inhibits the reaction [peoniflorin inhibits the reaction [[Blood Glucose deficiency co-treated with the compound deficiency] results in increased expression of CD68 protein]] (PMID 29560022)
- peoniflorin inhibits the reaction [[Blood Glucose deficiency co-treated with the compound deficiency] results in increased expression of CD68 protein] (PMID 29560022)
- [the compound deficiency co-treated with Blood Glucose deficiency co-treated with Particulate Matter] results in increased expression of CD80 mRNA (PMID 33729688)
- [dan-shen root extract co-treated with Andrographis paniculata extract] inhibits the reaction [[the compound deficiency co-treated with Blood Glucose deficiency co-treated with Particulate Matter] results in decreased expression of CD8A mRNA] (PMID 33729688)
- [the compound deficiency co-treated with Blood Glucose deficiency co-treated with Particulate Matter] results in decreased expression of CD8A mRNA (PMID 33729688)
- [the compound deficiency co-treated with Blood Glucose deficiency co-treated with Particulate Matter] results in increased expression of CD93 mRNA (PMID 33729688)
- [the compound deficiency co-treated with Blood Glucose deficiency co-treated with Particulate Matter] results in increased expression of CDA mRNA (PMID 33729688)
- [dan-shen root extract co-treated with Andrographis paniculata extract] inhibits the reaction [[the compound deficiency co-treated with Blood Glucose deficiency co-treated with Particulate Matter] results in decreased expression of CDC20 mRNA] (PMID 33729688)
- [the compound deficiency co-treated with Blood Glucose deficiency co-treated with Particulate Matter] results in decreased expression of CDC20 mRNA (PMID 33729688)
- [dan-shen root extract co-treated with Andrographis paniculata extract] inhibits the reaction [[the compound deficiency co-treated with Blood Glucose deficiency co-treated with Particulate Matter] results in decreased expression of CDC45 mRNA] (PMID 33729688)
- [the compound deficiency co-treated with Blood Glucose deficiency co-treated with Particulate Matter] results in decreased expression of CDC45 mRNA (PMID 33729688)
- [dan-shen root extract co-treated with Andrographis paniculata extract] inhibits the reaction [[the compound deficiency co-treated with Blood Glucose deficiency co-treated with Particulate Matter] results in decreased expression of CDCA2 mRNA] (PMID 33729688)
- [the compound deficiency co-treated with Blood Glucose deficiency co-treated with Particulate Matter] results in decreased expression of CDCA2 mRNA (PMID 33729688)
- [the compound deficiency co-treated with Blood Glucose deficiency co-treated with Particulate Matter] results in decreased expression of CDH20 mRNA (PMID 33729688)
- [dan-shen root extract co-treated with Andrographis paniculata extract] inhibits the reaction [[the compound deficiency co-treated with Blood Glucose deficiency co-treated with Particulate Matter] results in decreased expression of CDK1 mRNA] (PMID 33729688)
- [the compound deficiency co-treated with Blood Glucose deficiency co-treated with Particulate Matter] results in decreased expression of CDK1 mRNA (PMID 33729688)
- Quercetin inhibits the reaction [the compound deficiency results in increased expression of CDK1 protein] (PMID 26476374)
- 2-(4-morpholinyl)-8-phenyl-4H-1-benzopyran-4-one inhibits the reaction [the compound deficiency results in increased expression of CDK2 protein] (PMID 36940862)
- [kaempferol co-treated with 2-(4-morpholinyl)-8-phenyl-4H-1-benzopyran-4-one] inhibits the reaction [the compound deficiency results in increased expression of CDK2 protein] (PMID 36940862)
- kaempferol inhibits the reaction [the compound deficiency results in increased expression of CDK2 protein] (PMID 36940862)
- 2-(4-morpholinyl)-8-phenyl-4H-1-benzopyran-4-one inhibits the reaction [the compound deficiency results in increased expression of CDK4 protein] (PMID 36940862)
- [kaempferol co-treated with 2-(4-morpholinyl)-8-phenyl-4H-1-benzopyran-4-one] inhibits the reaction [the compound deficiency results in increased expression of CDK4 protein] (PMID 36940862)
- kaempferol inhibits the reaction [the compound deficiency results in increased expression of CDK4 mRNA] (PMID 36940862)
- kaempferol inhibits the reaction [the compound deficiency results in increased expression of CDK4 protein] (PMID 36940862)
- [Valproic Acid co-treated with the compound deficiency] results in increased expression of CDKN1A protein (PMID 22711276)
- [Vorinostat co-treated with the compound deficiency] results in increased expression of CDKN1A protein (PMID 22711276)
- [the compound deficiency co-treated with Blood Glucose deficiency co-treated with Particulate Matter] results in decreased expression of CELSR1 mRNA (PMID 33729688)
- [the compound deficiency co-treated with Blood Glucose deficiency co-treated with Particulate Matter] results in increased expression of CEMIP2 mRNA (PMID 33729688)
- [dan-shen root extract co-treated with Andrographis paniculata extract] inhibits the reaction [[the compound deficiency co-treated with Blood Glucose deficiency co-treated with Particulate Matter] results in decreased expression of CENPE mRNA] (PMID 33729688)
- [the compound deficiency co-treated with Blood Glucose deficiency co-treated with Particulate Matter] results in decreased expression of CENPE mRNA (PMID 33729688)
- [dan-shen root extract co-treated with Andrographis paniculata extract] inhibits the reaction [[the compound deficiency co-treated with Blood Glucose deficiency co-treated with Particulate Matter] results in decreased expression of CENPF mRNA] (PMID 33729688)
- [the compound deficiency co-treated with Blood Glucose deficiency co-treated with Particulate Matter] results in decreased expression of CENPF mRNA (PMID 33729688)
- [dan-shen root extract co-treated with Andrographis paniculata extract] inhibits the reaction [[the compound deficiency co-treated with Blood Glucose deficiency co-treated with Particulate Matter] results in decreased expression of CEP55 mRNA] (PMID 33729688)

Compound: Oxygen (MeSH D010100)
